Organism: Homo sapiens
Source: TRRUST v2
Content: regulatory links found by sentence-based text mining and checked by hand

Repressed targets (1):
- IL2 (interleukin 2): PMID 11694881

Transcription factor: TOB1 (transducer of ERBB2, 1)
